Reaction: 2 PMF (MNXM01) [side 1] + H(+) (MNXM1) [side 2] + ADP (MNXM40333) [side 2] + phosphate (MNXM9) [side 2] = 2 PMF (MNXM01) [side 2] + ATP (MNXM3) [side 2] + H2O (WATER) [side 2]
Mass and charge balanced. Transport between compartments.

The same reaction in each source database:
- BiGG: ADP C10H12N5O10P2 [cytosol] + Phosphate [cytosol] + 2 H+ [extracellular] = ATP C10H12N5O13P3 [cytosol] + H+ [cytosol] + H2O H2O [cytosol]
- MetaCyc: H+ [inside] + ATP [inside] + H2O [inside] => 2 H+ [outside] + ADP [inside] + phosphate [inside]
- ModelSEED: H2O [inside] + ATP [inside] + H+ [inside] = ADP [inside] + Phosphate [inside] + 2 H+ [outside]

Names: H+-exporting ATPase; ATPS1; P-type H(+)-exporting transporter
EC numbers: 3.6.3.6 (Transferred entry: 7.1.2.1); 7.1.2.1 (P-type H(+)-exporting transporter)
Source identifiers: BiGG ATPS1, MetaCyc 3.6.3.6-RXN, ModelSEED rxn10443
MetaNetX MNXR96133
